MED10: innate immunity interactions
Curated in InnateDB. Organism: Homo sapiens.

MED10 physically interacts with IRF1 (physical interaction). chromatin immunoprecipitation assays, epithelial cell, cervical cancer cell line, PMID 15893730